Text mining of the figure suggests these Homo sapiens genes: CASR, HIF1A, VHL, PSMA1, PSMA2, PSMA3, PSMA4, PSMA5, PSMA6, PSMA7, PSMA8, PSMB1, PSMB10, PSMB2, PSMB3, PSMB4, PSMB5, PSMB6, PSMB7, PSMB8, PSMB9, PSMC1, PSMC2, PSMC3, PSMC4, PSMC5, PSMC6, PSMD1, PSMD10, PSMD11, PSMD12, PSMD13, PSMD14, PSMD2, PSMD3, PSMD4, PSMD5, PSMD6, PSMD7, PSMD8, PSMD9, PSME1, PSME2, PSME3, PSMF1, SEM1, USP5, SETD2, ARNT, NFKB1, IL1B, IL6, TNF, EP300, CREBBP, EIF4E, OPN1LW, PAG1, PCBP4, COL6A1, COL6A2, COL6A3, COL6A5, COL6A6, COL7A1, COL8A1, COL8A2, COL9A1, COL9A2, COL9A3, COL10A1, COL11A1, COL11A2, COL12A1, COL13A1, COL14A1, COL15A1, COL16A1, COL17A1, COL18A1, COL19A1, COL20A1, COL21A1, COL22A1, COL23A1, COL24A1, COL25A1, COL26A1, COL27A1, COL28A1, COL1A1, COL1A2, COL4A1, COL4A2, COL4A3, COL4A4, COL4A5, COL4A6, COL5A1, COL5A2, COL5A3

Caption: HIF-1α signaling pathway in normoxia vs. Hypoxia
Paper: Paradigm shift: from pulmonary vasodilation to cardiopulmonary dual-track therapy—a comprehensive review of pathophysiology and advances in pulmonary hypertension-associated right heart failure. Rongtao Chen, et al. Respir Res. 2026 Mar 7;27(NA). PMC13224492, F5
Pathway figure: HIF-1A signaling pathway in normoxia vs
